Organism: Vesicomyosocius okutanii subsp. Calyptogena okutanii (strain HA)

Member: Glycerol-3-phosphate dehydrogenase [NAD(P)+], gene gpsA (COSY_0840), UniProt A5CVT6, EC 1.1.1.94
  dihydroxyacetone phosphate + NADH + H(+) => sn-glycerol 3-phosphate + NAD(+) [RHEA:11092]
  dihydroxyacetone phosphate + NADPH + H(+) => sn-glycerol 3-phosphate + NADP(+) [RHEA:11096]
  Location: Cytoplasm
  Evidence for the pathway: by sequence model

Pathway: glycerophospholipid metabolism (membrane lipid metabolism) in Vesicomyosocius okutanii subsp. Calyptogena okutanii (strain HA).
